Regulog: LiuR - Rhodobacterales
Species: Rhodobacterales
Database: RegPrecise 3
Biological process: Branched-chain amino acid degradation
Regulator family: MerR
Regulator type: Transcription factor
Regulation mode: repressor
Genomes: Silicibacter TM1040 (7 genes); Roseovarius nubinhibens ISM (6 genes); Oceanicaulis alexandrii HTCC2633 (8 genes); Hyphomonas neptunium ATCC 15444 (12 genes); Silicibacter pomeroyi DSS-3 (7 genes); Oceanicola batsensis HTCC2597 (6 genes); Rhodobacter sphaeroides 2.4.1 (5 genes); Jannaschia sp. CCS1 (9 genes); Loktanella vestfoldensis SKA53 (5 genes); Roseobacter sp. MED193 (8 genes); Roseovarius sp. 217 (7 genes); Rhodobacterales bacterium HTCC2654 (7 genes); Paracoccus denitrificans PD1222 (5 genes)
Most common sites: AGTTACGTAAACGTCAAG, ACTTACGTAAACGTCAAT, GTTGACGTTCACGTCAAG, GTTTACGTGCGCGTCACC, GCTTACGTGAACGTAAGC, GTGAACGTAAGCGGCAAC

Regulated gene orthologs, most conserved first:
- liuR (Predicted transcriptional regulator LiuR of leucine degradation pathway, MerR family): 13 of 13 genomes (TM1040_1556, ISM_02035, OA2633_06094, HNE_0667, SPO2914, OB2597_06240, RSP_2200, Jann_2969, SKA53_09319, MED193_05934, ROS217_11336, RB2654_20563, Pden_2867)
- acdH (Acyl-CoA dehydrogenase (EC 1.3.99.3)): 13 of 13 genomes (TM1040_1557, ISM_02040, OA2633_06089, HNE_0668, SPO2915, OB2597_06245, RSP_2199, Jann_2970, SKA53_09324, MED193_05939, ROS217_11341, RB2654_20558, Pden_2868)
- acdA (3-ketoacyl-CoA thiolase (EC 2.3.1.16) @ Acetyl-CoA acetyltransferase (EC 2.3.1.9)): 13 of 13 genomes (TM1040_1561, ISM_02055, OA2633_06074, HNE_0671, SPO2918, OB2597_06260, RSP_2197, Jann_2975, SKA53_09334, MED193_05959, ROS217_11361, RB2654_20538, Pden_2870)
- acdB (Enoyl-CoA hydratase [isoleucine degradation] (EC 4.2.1.17) / 3-hydroxyacyl-CoA dehydrogenase (EC 1.1.1.35) / 3-hydroxybutyryl-CoA epimerase (EC 5.1.2.3)): 13 of 13 genomes (TM1040_1562, ISM_02060, OA2633_06059, HNE_0672, SPO2920, OB2597_06265, RSP_2196, Jann_2977, SKA53_09339, MED193_05969, ROS217_11366, RB2654_20533, Pden_2871)
- PF04828 (Glutathione S-transferase, unnamed subgroup (EC 2.5.1.18)): 11 of 13 genomes (TM1040_1560, ISM_02050, SPO2917, OB2597_06255, RSP_2198, Jann_2973, SKA53_09329, MED193_05954, ROS217_11356, RB2654_20543, Pden_2869)
- acdA3 (Acyl-CoA dehydrogenase, long-chain specific, mitochondrial precursor (EC 1.3.99.13)): 3 of 13 genomes (TM1040_1559, MED193_05949, ROS217_11351)
- acdL (acyl-CoA dehydrogenase): 2 of 13 genomes (OA2633_06084, HNE_0669)
- acdL2 (Acyl-CoA dehydrogenase, long-chain specific, mitochondrial precursor (EC 1.3.99.13)): 1 of 13 genomes (HNE_2094)
- acdH2 (Pimeloyl-CoA dehydrogenase (Small subunit) (EC 1.3.1.62)): 1 of 13 genomes (HNE_2093)
- acdA2 (3-ketoacyl-CoA thiolase (EC 2.3.1.16) @ Acetyl-CoA acetyltransferase (EC 2.3.1.9)): 1 of 13 genomes (HNE_2706)
- eftB (Electron transfer flavoprotein, beta subunit): 1 of 13 genomes (HNE_3471)
- etfA (Electron transfer flavoprotein, alpha subunit): 1 of 13 genomes (HNE_3470)
